IkB-proteins (cpd27303) in ModelSEED biochemistry

Synonyms: an IkappaB protein

MetaCyc IkB-proteins

Consumed in:
- ATP + IkB-proteins <=> ADP + Phosphorylated-IkB-proteins (rxn17681, EC 2.7.11.10)
- ATP + IkB-proteins <=> ADP (rxn41661, EC 2.7.11.10)